Fatty acid biosynthesis in Leucothrix mucor

Class: Lipid metabolism

Member: Acyl carrier protein, gene acpP, UniProt P80920
  Location: Cytoplasm
  Function: Carrier of the growing fatty acid chain in fatty acid biosynthesis.
  Evidence for the pathway: by sequence model
